Target: SIK2
Organism: Homo sapiens
Identifier: Q9H0K1
Protein name: Serine/threonine-protein kinase SIK2

Regulation collected from pathway and interaction resources:
STK11 (Serine/threonine-protein kinase STK11) activates SIK2 [BEL-Large-Corpus, Kinexus, PhosphoNetworks, PhosphoSite, SIGNOR, Sparser, Wang, dbPTM, iPTMnet, phosphoELM; PMID 14976552, 23322770, 29211348]
AKT2 (RAC-beta serine/threonine-protein kinase) acts on SIK2 [InnateDB, Kinexus, REACH, iPTMnet; PMID 17805301, 33931488]
PRKACA (cAMP-dependent protein kinase catalytic subunit alpha) inhibits SIK2 [KEGG, PhosphoSite, iPTMnet; PMID 22462548, 27478041]
SIK2 (Serine/threonine-protein kinase SIK2) activates SIK2 [SIGNOR; PMID 27478041]
AR (Androgen receptor) regulates transcription of SIK2 [HTRIdb; PMID 20610535]
hsa-miR-526b targets the mRNA of SIK2 [miRTarBase; PMID 33344445]
Small molecules without a cited paper, each acts on SIK2: 123631, 3062316 [CancerDrugsDB]
Phosphorylation at Ser90 by SIK2 [PhosphoSite]
Phosphorylation at Thr175 by STK11 [BEL-Large-Corpus, KEA, PhosphoNetworks, PhosphoSite, SIGNOR, Sparser, dbPTM, phosphoELM; PMID 14976552, 29211348]
Phosphorylation at Ser343 by SIK2 [PhosphoSite, SIGNOR; PMID 27478041]
Phosphorylation at Ser358 by AKT2 [KEA, REACH; PMID 17805301, 33931488]; SIK2 [PhosphoSite]; PRKACA [PhosphoSite]
Binding partners, no direction known: VCP [HINT, IntAct, SPIKE; PMID 24129571, 32814053, 17145710]

Intercellular roles and location: intracellular, receptor, transmembrane